Pathway: protoheme biosynthesis
Organism: Chlamydia felis (strain Fe/C-56) (Chlamydophila felis)

Class: Porphyrin-containing compound metabolism

Sub-pathway: protoheme from protoporphyrin-IX
Step 1 of 1: Ferrochelatase, gene hemH (CF0869), UniProt Q252Z7, EC 4.98.1.1
  heme b + 2 H(+) = protoporphyrin IX + Fe(2+) [RHEA:22584]
  Location: Cytoplasm
  Evidence for the pathway: by sequence model
